Transforming growth factor beta (TGFB) induces type 1 interferon signalling in systemic sclerosis keratinocytes through the chloride intracellular channel 4 (CLIC4)
Transforming growth factor beta (TGF-β) induces type 1 interferon signalling in systemic sclerosis keratinocytes through the chloride intracellular channel 4 (CLIC4). Christopher W. Wasson, et al. Arthritis Res Ther. 2025 Sep 1;27(NA). PMC12400655, F5

CLIC4 regulates STAT1 activation in epithelial cells through a TGF-β dependent pathway

Candidate Homo sapiens genes, from OCR of the figure and alias matching: JAK1, TBK1, STAT1, SMAD3, CLIC4, TLR3
